An enzyme

[Reactions in KEGG]
Phosphonic acid + AMP + NAD+ <=> ADP + NADH + H+ (R13633)

The enzyme described above: AMP-dependent phosphite dehydrogenase
EC 1.20.1.2
Also called: apdA (gene name)

[Orthologs]
AMP-dependent phosphite dehydrogenase (apdA, K28719)
